mTOR信号通路mTOR signaling pathway
mTOR在肺类癌中的研究进展. Zhongguo Fei Ai Za Zhi. 2013 Jan 20;16(1):43-47. PMC6000455, F1

Possible Homo sapiens genes, matched automatically to the figure's text: EGF, IGF1, IRS1, PDK1, TSC2, TSC1, PTEN, RHEB, EIF4E
